Participants:
- 1,2,3-tri-(9Z,12Z)-octadecadienoylglycerol [1,2,3-trilinoleoylglycerol]: CHEBI:75844; formula C57H98O6, charge 0; SMILES CCCCC/C=C\C/C=C\CCCCCCCC(=O)OCC(COC(=O)CCCCCCC/C=C\C/C=C\CCCCC)OC(=O)CCCCCCC/C=C\C/C=C\CCCCC
- 9-hydroxy-octadecanoate [9-hydroxyoctadecanoate]: CHEBI:136286; formula C18H35O3, charge -1; SMILES CCCCCCCCCC(O)CCCCCCCC(=O)[O-]
- 1,3-di-(9Z,12Z)-octadecadienoylglycerol [1,3-dilinoleoylglycerol]: CHEBI:75850; formula C39H68O5, charge 0; SMILES CCCCC/C=C\C/C=C\CCCCCCCC(=O)OCC(O)COC(=O)CCCCCCC/C=C\C/C=C\CCCCC
- 9-(9Z,12Z-octadecadienoyloxy)-octadecanoate [9-[(9Z),(12Z)-octadecadienoyloxy]-octadecanoate]: CHEBI:194142; formula C36H65O4, charge -1; SMILES CCCCC/C=C\C/C=C\CCCCCCCC(=O)OC(CCCCCCCCC)CCCCCCCC(=O)[O-]
Reaction SMILES (left to right): CCCCC/C=C\C/C=C\CCCCCCCC(=O)OCC(COC(=O)CCCCCCC/C=C\C/C=C\CCCCC)OC(=O)CCCCCCC/C=C\C/C=C\CCCCC.CCCCCCCCCC(O)CCCCCCCC(=O)[O-]>>CCCCC/C=C\C/C=C\CCCCCCCC(=O)OCC(O)COC(=O)CCCCCCC/C=C\C/C=C\CCCCC.CCCCC/C=C\C/C=C\CCCCCCCC(=O)OC(CCCCCCCCC)CCCCCCCC(=O)[O-]
Status: approved, chemically balanced.

Literature: PMID:35676490

These participants make up RHEA:77939: 1,2,3-tri-(9Z,12Z)-octadecadienoylglycerol + 9-hydroxy-octadecanoate = 1,3-di-(9Z,12Z)-octadecadienoylglycerol + 9-(9Z,12Z-octadecadienoyloxy)-octadecanoate
Specific form of: 9-hydroxy-octadecanoate + a triacylglycerol = 9-(acyloxy)-octadecanoate + a 1,3-diacylglycerol (RHEA:77987)
